Relations of Homo sapiens FAM199X in Comparative Toxicogenomics Database, through Pathway Commons
Pathway Commons computed the links between genes from records about chemicals. Many just mean that two genes share a chemical or a treatment in the cited papers.

FAM199X has its expression controlled by INS [PMID 28628672]; NOG [PMID 27188386].
FAM199X is affected by 17beta-estradiol [PMID 22574217]; 3-isobutyl-1-methyl-7H-xanthine [PMID 28628672]; Resveratrol [PMID 23557933]; acrylamide [PMID 32763439]; benzo[a]pyrene [PMID 27901495]; benzo[a]pyrene diol epoxide I [PMID 26238291]; bisphenol A [PMID 28628672, 31601247]; bisphenol F [PMID 28628672]; cadmium atom [PMID 35301059]; cyclosporin A [PMID 25562108]; dexamethasone [PMID 28628672]; dorsomorphin [PMID 27188386]; formaldehyde [PMID 23649840]; indometacin [PMID 28628672]; methylmercury chloride [PMID 23103053, 28001369]; sunitinib [PMID 31533062]; testosterone [PMID 33359661]; valproic acid [PMID 23179753, 24383497, 25979313, 26272509, 27188386].